iBsu1103 (BioModels MODEL2408030002): Amino Acids and Derivatives (part 1 of 2)
Organism: an unnamed organism
194 reactions and 159 genes.

1. 1,2-dihydroxy-5-(methylthio)pent-1-en-3-one:oxygen oxidoreductase (rxn05092), EC 1.13.11.54
   Oxygen_O2 + 1,2 Dihydroxy 5 (methylthio)pent 1 en 3 one → Formate_CHO2 + H+_H + 4 Methylthio 2 oxobutanoic acid  (cytosol)
   Genes: MUY_01523

2. 2-keto-4-methylthiobutyrate transamination (rxn05108), EC 2.6.1.5
   L Glutamate + 4 Methylthio 2 oxobutanoic acid ⇌ 2 Oxoglutarate + L Methionine  (cytosol)
   Genes: MUY_01520

3. 2,5-dioxopentanoate:NADP+ 5-oxidoreductase (rxn00196), EC 1.2.1.26
   H2O_H2O + NADP+_C21H26N7O17P3 + 2,5 Dioxopentanoate ⇌ NADPH_C21H27N7O17P3 + 2 Oxoglutarate + 2 H+_H  (cytosol)
   Genes: MUY_00258

4. 4-Hydroxy-L-glutamate:2-oxoglutarate aminotransferase (rxn02339), EC 2.6.1.23
   2 Oxoglutarate + 4 Hydroxy L glutamate ⇌ L Glutamate + 4 Hydroxy 2 oxoglutarate  (cytosol)
   Genes: MUY_02439

5. L-Isoleucine:2-oxoglutarate aminotransferase (rxn01575), EC 2.6.1.42
   L Glutamate + (S) 3 Methyl 2 oxopentanoic acid → 2 Oxoglutarate + L Isoleucine  (cytosol)
   Genes: MUY_04232

6. 3-Phosphoserine:2-oxoglutarate aminotransferase (rxn02914), EC 2.6.1.52
   2 Oxoglutarate + phosphoserine_C3H7NO6P ⇌ L Glutamate + 3 Phosphonooxypyruvate  (cytosol)
   Genes: MUY_01128

7. 3-Phospho-D-glycerate:NAD+ 2-oxidoreductase (rxn01101), EC 1.1.1.95
   NAD+_C21H26N7O14P2 + 3 Phospho D glycerate ⇌ NADH_C21H27N7O14P2 + H+_H + 3 Phosphonooxypyruvate  (cytosol)
   Genes: MUY_02514

8. L-Homoserine:NADP+ oxidoreductase (rxn01302), EC 1.1.1.3
   NADP+_C21H26N7O17P3 + L Homoserine ⇌ NADPH_C21H27N7O17P3 + H+_H + L_Aspartate 4_semialdehyde_C4H7NO3  (cytosol)
   Genes: MUY_03535

9. L-Homoserine:NAD+ oxidoreductase (rxn01301), EC 1.1.1.3
   NAD+_C21H26N7O14P2 + L Homoserine ⇌ NADH_C21H27N7O14P2 + H+_H + L_Aspartate 4_semialdehyde_C4H7NO3  (cytosol)
   Genes: MUY_03535

10. L-Aspartate-4-semialdehyde hydro-lyase (adding pyruvate and (rxn01644), EC 4.2.1.52
   Pyruvate_C3H3O3 + L_Aspartate 4_semialdehyde_C4H7NO3 → 2 H2O_H2O + H+_H + L 2,3 Dihydrodipicolinate  (cytosol)
   Genes: MUY_01914

11. 2,3,4,5-Tetrahydrodipicolinate:NADP+ oxidoreductase (rxn02929), EC 1.3.1.26
   NADP+_C21H26N7O17P3 + 2,3,4,5 Tetrahydrodipicolinate ⇌ NADPH_C21H27N7O17P3 + H+_H + L 2,3 Dihydrodipicolinate  (cytosol)
   Genes: MUY_02452

12. L-Lysine carboxy-lyase (rxn00322), EC 4.1.1.18
   L Lysine + H+_H → CO2_CO2 + Cadaverine_C5H16N2  (cytosol)
   Genes: (MUY_00032) or (MUY_03845)

13. ketol-acid reductoisomerase (2-Acetolactate) (rxn08764), EC 1.1.1.86
   NADPH_C21H27N7O17P3 + H+_H + 2 Aceto 2 hydroxybutanoate ⇌ NADP+_C21H26N7O17P3 + 2,3 Dihydroxy 3 methylpentanoate  (cytosol)
   Genes: MUY_03100

14. (R)-2,3-Dihydroxy-3-methylpentanoate hydro-lyase (rxn03437), EC 4.2.1.9
   2,3 Dihydroxy 3 methylpentanoate → H2O_H2O + (S) 3 Methyl 2 oxopentanoic acid  (cytosol)
   Genes: MUY_02387

15. L-Isoleucine:NAD+ oxidoreductase(deaminating) (rxn01573), EC 1.4.1.9
   NADH_C21H27N7O14P2 + NH3_H4N + H+_H + (S) 3 Methyl 2 oxopentanoic acid → H2O_H2O + NAD+_C21H26N7O14P2 + L Isoleucine  (cytosol)
   Genes: MUY_02653

16. Indole-3-acetamide amidohydrolase (rxn02222), EC 3.5.1.4
   H2O_H2O + Indole 3 acetamide → NH3_H4N + Indole 3 acetate  (cytosol)
   Genes: MUY_01519

17. L-Glutamate:ammonia ligase (ADP-forming) (rxn00187), EC 6.3.1.2
   ATP_C10H13N5O13P3 + NH3_H4N + L Glutamate → ADP_C10H13N5O10P2 + Orthophosphate_HO4P + L Glutamine + H+_H  (cytosol)
   Genes: MUY_02016

18. ATP:L-glutamate 5-phosphotransferase (rxn00179), EC 2.7.2.11
   ATP_C10H13N5O13P3 + L Glutamate + H+_H ⇌ ADP_C10H13N5O10P2 + L Glutamyl 5 phosphate  (cytosol)
   Genes: (MUY_01479) or (MUY_02187)

19. ATP:L-homoserine O-phosphotransferase (rxn01300), EC 2.7.1.39
   ATP_C10H13N5O13P3 + L Homoserine ⇌ ADP_C10H13N5O10P2 + O Phospho L homoserine  (cytosol)
   Genes: MUY_03533

20. ATP:shikimate 3-phosphotransferase (rxn01739), EC 2.7.1.71
   ATP_C10H13N5O13P3 + Shikimate_C7H9O5 ⇌ ADP_C10H13N5O10P2 + Shikimate 3 phosphate  (cytosol)
   Genes: MUY_00345

21. ATP:L-aspartate 4-phosphotransferase (rxn00337), EC 2.7.2.4
   ATP_C10H13N5O13P3 + L Aspartate + H+_H ⇌ ADP_C10H13N5O10P2 + 4 Phospho L aspartate  (cytosol)
   Genes: (MUY_01913) or (MUY_03134) or (MUY_00439)

22. L-Aspartate-4-semialdehyde:NADP+ oxidoreductase (phosphorylating) (rxn01643), EC 1.2.1.11
   NADPH_C21H27N7O17P3 + 4 Phospho L aspartate → NADP+_C21H26N7O17P3 + Orthophosphate_HO4P + L_Aspartate 4_semialdehyde_C4H7NO3  (cytosol)
   Genes: MUY_01912

23. (R)-2,3-Dihydroxy-3-methylbutanoate:NADP+ oxidoreductase (rxn03068), EC 1.1.1.86
   NADP+_C21H26N7O17P3 + 2,3 Dihydroxy 3 methylbutanoate ⇌ NADPH_C21H27N7O17P3 + H+_H + 3 Hydroxy 3 methyl 2 oxobutanoic acid  (cytosol)
   Genes: MUY_03100

24. L-1-Pyrroline-5-carboxylate:NAD+ oxidoreductase (rxn00503), EC 1.5.1.12
   2 H2O_H2O + NAD+_C21H26N7O14P2 + (S) 1 Pyrroline 5 carboxylate ⇌ NADH_C21H27N7O14P2 + L Glutamate + H+_H  (cytosol)
   Genes: MUY_00348

25. L-Glutamate racemase (rxn00193), EC 5.1.1.3
   L Glutamate ⇌ D Glutamate  (cytosol)
   Genes: MUY_03125

26. D_alanine:2_oxoglutarate aminotransferase (rxn00035), EC 2.6.1.21
   D Alanine + 2 Oxoglutarate ⇌ Pyruvate_C3H3O3 + D Glutamate  (cytosol)
   Genes: MUY_01078

27. 2-Acetolactate pyruvate-lyase (carboxylating) (rxn02185), EC 2.2.1.6
   Thiamin diphosphate + 2 Acetolactate ⇌ Pyruvate_C3H3O3 + 2 (alpha Hydroxyethyl)thiamine diphosphate  (cytosol)
   Genes: (MUY_03101 and MUY_03102) or (MUY_03983)

28. (S)-2-Aceto-2-hydroxybutanoate pyruvate-lyase (carboxylating) (rxn03194), EC 2.2.1.6
   2 Oxobutanoate + 2 (alpha Hydroxyethyl)thiamine diphosphate ⇌ Thiamin diphosphate + 2 Aceto 2 hydroxybutanoate  (cytosol)
   Genes: MUY_03101 and MUY_03102

29. (S)-2-Aceto-2-hydroxybutanoate:NADP+ oxidoreductase (isomerizing) (rxn03436), EC 1.1.1.86
   2 Aceto 2 hydroxybutanoate ⇌ (R) 3 Hydroxy 3 methyl 2 oxopentanoate  (cytosol)
   Genes: MUY_03100

30. (R)-2,3-Dihydroxy-3-methylpentanoate:NADP+ oxidoreductase (rxn03435), EC 1.1.1.86
   NADP+_C21H26N7O17P3 + 2,3 Dihydroxy 3 methylpentanoate ⇌ NADPH_C21H27N7O17P3 + H+_H + (R) 3 Hydroxy 3 methyl 2 oxopentanoate  (cytosol)
   Genes: MUY_03100

31. L-Histidinal:NAD+ oxidoreductase (rxn00863), EC 1.1.1.23
   H2O_H2O + NAD+_C21H26N7O14P2 + L Histidinal ⇌ NADH_C21H27N7O14P2 + 2 H+_H + L Histidine  (cytosol)
   Genes: MUY_03870

32. L-Arginine carboxy-lyase (rxn00405), EC 4.1.1.19
   L Arginine + H+_H → CO2_CO2 + Agmatine_C5H16N4  (cytosol)
   Genes: (MUY_01688) or (MUY_00032)

33. Agmatine amidinohydrolase (rxn00858), EC 3.5.3.11
   H2O_H2O + Agmatine_C5H16N4 ⇌ Urea_CH4N2O + Putrescine_C4H14N2  (cytosol)
   Genes: MUY_04112

34. S-Adenosylmethioninamine:putrescine 3-aminopropyltransferase (rxn01406), EC 2.5.1.16
   Putrescine_C4H14N2 + S Adenosylmethioninamine ⇌ H+_H + 5' Methylthioadenosine + Spermidine_C7H22N3  (cytosol)
   Genes: MUY_04113

35. Methylthioadenosine methylthioribohydrolase (rxn01021), EC 3.2.2.9
   H2O_H2O + 5' Methylthioadenosine ⇌ Adenine_C5H5N5 + 5 Methylthio D ribose  (cytosol)
   Genes: MUY_02992

36. ATP:S5-methyl-5-thio-D-ribose 1-phosphotransferase (rxn02894), EC 2.7.1.100
   ATP_C10H13N5O13P3 + 5 Methylthio D ribose ⇌ ADP_C10H13N5O10P2 + S Methyl 5 thio D ribose 1 phosphate  (cytosol)
   Genes: MUY_01518

37. 5-Methylthio-5-deoxy-D-ribose-1-phosphate ketol-isomerase (rxn03057), EC 5.3.1.23
   S Methyl 5 thio D ribose 1 phosphate ⇌ S Methyl 5 thio D ribulose 1 phosphate  (cytosol)
   Genes: MUY_01517

38. S-Methyl-5-thio-D-ribulose-1-phosphate hydro-lyase (rxn05104), EC 4.2.1.109
   S Methyl 5 thio D ribulose 1 phosphate → H2O_H2O + 2,3 Diketo 5 methylthiopentyl 1 phosphate  (cytosol)
   Genes: MUY_01522

39. L-Histidinol-phosphate phosphohydrolase (rxn02160), EC 3.1.3.15
   H2O_H2O + L Histidinol phosphate → Orthophosphate_HO4P + H+_H + L Histidinol  (cytosol)
   Genes: MUY_03249

40. L-Proline:NAD+ 5-oxidoreductase (rxn00929), EC 1.5.1.2
   NAD+_C21H26N7O14P2 + L Proline ⇌ NADH_C21H27N7O14P2 + H+_H + (S) 1 Pyrroline 5 carboxylate  (cytosol)
   Genes: (MUY_01457) or (MUY_02188) or (MUY_02617) or (MUY_00347)

41. L-Proline:NADP+ 5-oxidoreductase (rxn00931), EC 1.5.1.2
   NADP+_C21H26N7O17P3 + L Proline ⇌ NADPH_C21H27N7O17P3 + H+_H + (S) 1 Pyrroline 5 carboxylate  (cytosol)
   Genes: (MUY_01457) or (MUY_02188) or (MUY_02617)

42. L-1-Pyrroline-3-hydroxy-5-carboxylate:NAD+ oxidoreductase (rxn03071), EC 1.5.1.12
   2 H2O_H2O + NAD+_C21H26N7O14P2 + L 1 Pyrroline 3 hydroxy 5 carboxylate ⇌ NADH_C21H27N7O14P2 + H+_H + 4 Hydroxy L glutamate  (cytosol)
   Genes: MUY_00348

43. L-erythro-4-Hydroxyglutamate:NAD+ oxidoreductase (rxn03424), EC 1.5.1.12
   NADH_C21H27N7O14P2 + 2 H+_H + 4 Hydroxy L glutamate ⇌ H2O_H2O + NAD+_C21H26N7O14P2 + L 4 Hydroxyglutamate semialdehyde  (cytosol)
   Genes: MUY_00348

44. 2-Isopropylmalate hydro-lyase (rxn02789), EC 4.2.1.33
   (2S) 2 Isopropylmalate ⇌ H2O_H2O + 2 Isopropylmaleate  (cytosol)
   Genes: (MUY_03097) or (MUY_03096)

45. 3-Isopropylmalate hydro-lyase (rxn02811), EC 4.2.1.33
   (2R,3S) 3 Isopropylmalate ⇌ H2O_H2O + 2 Isopropylmaleate  (cytosol)
   Genes: MUY_03096 and MUY_03097

46. L-Glutamine amidohydrolase (rxn00189), EC 3.5.1.2
   H2O_H2O + L Glutamine → NH3_H4N + L Glutamate  (cytosol)
   Genes: (MUY_01707) or (MUY_00247)

47. L-Ornithine:2-oxo-acid aminotransferase (rxn00467), EC 2.6.1.13
   2 Oxoglutarate + L Ornithine ⇌ L Glutamate + L Glutamate 5 semialdehyde  (cytosol)
   Genes: MUY_00398

48. L-Glutamate 5-semialdehyde:NAD+ oxidoreductase (rxn00183), EC 1.5.1.12
   H2O_H2O + NAD+_C21H26N7O14P2 + L Glutamate 5 semialdehyde ⇌ NADH_C21H27N7O14P2 + L Glutamate + 2 H+_H  (cytosol)
   Genes: MUY_00348

49. L-Leucine:2-oxoglutarate aminotransferase (rxn00806), EC 2.6.1.6
   2 Oxoglutarate + L Leucine ⇌ L Glutamate + 4 Methyl 2 oxopentanoate  (cytosol)
   Genes: MUY_04232

50. L-leucine:NAD+ oxidoreductase(deaminating) (rxn00804), EC 1.4.1.9
   H2O_H2O + NAD+_C21H26N7O14P2 + L Leucine ⇌ NADH_C21H27N7O14P2 + NH3_H4N + H+_H + 4 Methyl 2 oxopentanoate  (cytosol)
   Genes: MUY_02653

51. rxn07432, EC 1.2.4.4
   Thiamin diphosphate + H+_H + 4 Methyl 2 oxopentanoate → CO2_CO2 + 3 Methyl 1 hydroxybutyl ThPP  (cytosol)
   Genes: MUY_02649 and MUY_02650

52. rxn07433, EC 1.2.4.4
   Lipoamide_C8H15NOS2 + 3 Methyl 1 hydroxybutyl ThPP ⇌ Thiamin diphosphate + [Dihydrolipoyllysine_residue_(2_methylpropanoyl)transferase] S_(3_methylbutanoyl)dihydrolipoyllysine_C13H25NO2S2  (cytosol)
   Genes: MUY_02649 and MUY_02650

53. 3-methylbutanoyl-CoA:enzyme N6-(dihydrolipoyl)lysine (rxn06586), EC 2.3.1.168
   Dihydrolipoamide_C8H17NOS2 + 3 Methylbutanoyl CoA ⇌ CoA_C21H33N7O16P3S + [Dihydrolipoyllysine_residue_(2_methylpropanoyl)transferase] S_(3_methylbutanoyl)dihydrolipoyllysine_C13H25NO2S2  (cytosol)
   Genes: MUY_02648

54. Propanoyl-CoA:acetyl-CoA C-acyltransferase (rxn00676), EC 2.3.1.16
   Acetyl CoA + Propanoyl CoA ⇌ CoA_C21H33N7O16P3S + 2 Methylacetoacetyl CoA  (cytosol)
   Genes: (MUY_03591) or (MUY_04106)

55. (2S,3S)-3-hydroxy-2-methylbutanoyl-CoA:NAD+ oxidoreductase (rxn02933), EC 1.1.1.35
   NAD+_C21H26N7O14P2 + (2S,3S) 3 Hydroxy 2 methylbutanoyl CoA ⇌ NADH_C21H27N7O14P2 + H+_H + 2 Methylacetoacetyl CoA  (cytosol)
   Genes: MUY_03592

56. L-Histidinol:NAD+ oxidoreductase (rxn02159), EC 1.1.1.23
   NAD+_C21H26N7O14P2 + L Histidinol ⇌ NADH_C21H27N7O14P2 + H+_H + L Histidinal  (cytosol)
   Genes: MUY_03870

57. rxn00418, EC 2.7.7.-
   ATP_C10H13N5O13P3 + L Serine + H+_H → Pyrophosphate_H2O7P2 + (L Seryl)adenylate  (cytosol)
   Genes: MUY_00198

58. L-Citrulline:L-aspartate ligase (AMP-forming) (rxn01434), EC 6.3.4.5
   ATP_C10H13N5O13P3 + L Aspartate + L Citrulline ⇌ Pyrophosphate_H2O7P2 + AMP_C10H13N5O7P + N (L Arginino)succinate  (cytosol)
   Genes: MUY_03228

59. N-(L-Argininosuccinate) arginie-lyase (rxn00802), EC 4.3.2.1
   N (L Arginino)succinate ⇌ L Arginine + Fumarate_C4H2O4  (cytosol)
   Genes: MUY_03227

60. L-Arginine amidinohydrolase (rxn00394), EC 3.5.3.1
   H2O_H2O + L Arginine ⇌ L Ornithine + Urea_CH4N2O  (cytosol)
   Genes: MUY_00400

61. Carbamoyl-phosphate:L-ornithine carbamoyltransferase (rxn01019), EC 2.1.3.3
   L Ornithine + Carbamoyl phosphate_CH3NO5P → Orthophosphate_HO4P + 2 H+_H + L Citrulline  (cytosol)
   Genes: MUY_01269

62. L_arginine iminohydrolase (rxn00047), EC 3.5.3.6
   L Arginine + H2O_H2O ⇌ NH3_H4N + L Citrulline + H+_H  (cytosol)
   Genes: MUY_04314

63. 2,3-Dihydroxy-3-methylbutanoate:NADP+ oxidoreductase (isomerizing) (rxn02186), EC 1.1.1.86
   NADPH_C21H27N7O17P3 + H+_H + 2 Acetolactate ⇌ NADP+_C21H26N7O17P3 + 2,3 Dihydroxy 3 methylbutanoate  (cytosol)
   Genes: MUY_03100

64. 2,3-Dihydroxy-3-methylbutanoate hydro-lyase (rxn00898), EC 4.2.1.9
   2,3 Dihydroxy 3 methylbutanoate → H2O_H2O + 3 Methyl 2 oxobutanoic acid  (cytosol)
   Genes: MUY_02387

65. 3-Carboxy-3-hydroxy-4-methylpentanoate 3-methyl-2-oxobutanoate-lyase (rxn00902), EC 2.3.3.13
   H2O_H2O + Acetyl CoA + 3 Methyl 2 oxobutanoic acid → CoA_C21H33N7O16P3S + H+_H + (2S) 2 Isopropylmalate  (cytosol)
   Genes: MUY_03099

66. Acetyl-CoA:L-2,3,4,5-tetrahydrodipicolinate N2-acetyltransferase (rxn03030), EC 2.3.1.89
   H2O_H2O + Acetyl CoA + 2,3,4,5 Tetrahydrodipicolinate ⇌ CoA_C21H33N7O16P3S + N Acetyl L 2 amino 6 oxopimelate  (cytosol)
   Genes: MUY_01638

67. Acetyl-L,L-diaminopimelate aminotransferase (rxn03086), EC 2.6.1.-
   2 Oxoglutarate + N6 Acetyl LL 2,6 diaminoheptanedioate ⇌ L Glutamate + N Acetyl L 2 amino 6 oxopimelate  (cytosol)
   Genes: (MUY_01616) or (MUY_03449)

68. N2-Acetyl-L-ornithine:2-oxoglutarate aminotransferase (rxn01637), EC 2.6.1.11
   2 Oxoglutarate + N Acetylornithine ⇌ L Glutamate + N Acetyl L glutamate 5 semialdehyde  (cytosol)
   Genes: MUY_01266

69. 4-Aminobutanoate:2-oxoglutarate aminotransferase (rxn01204), EC 2.6.1.19
   2 Oxoglutarate + 4 Aminobutanoate ⇌ L Glutamate + Succinate semialdehyde  (cytosol)
   Genes: MUY_00451

70. Acetyl-CoA:L-glutamate N-acetyltransferase (rxn00192), EC 2.3.1.1
   Acetyl CoA + L Glutamate → CoA_C21H33N7O16P3S + H+_H + N Acetyl L glutamate  (cytosol)
   Genes: MUY_01264

71. N2-Acetyl-L-ornithine:L-glutamate N-acetyltransferase (rxn01636), EC 2.3.1.35
   L Glutamate + N Acetylornithine ⇌ L Ornithine + N Acetyl L glutamate  (cytosol)
   Genes: MUY_01264

72. ATP:N-acetyl-L-glutamate 5-phosphotransferase (rxn01917), EC 2.7.2.8
   ATP_C10H13N5O13P3 + H+_H + N Acetyl L glutamate ⇌ ADP_C10H13N5O10P2 + N Acetyl L glutamate 5 phosphate  (cytosol)
   Genes: MUY_01265

73. N-Acetyl-L-glutamate-5-semialdehyde:NADP+ 5-oxidoreductase (rxn02465), EC 1.2.1.38
   NADPH_C21H27N7O17P3 + N Acetyl L glutamate 5 phosphate → NADP+_C21H26N7O17P3 + Orthophosphate_HO4P + N Acetyl L glutamate 5 semialdehyde  (cytosol)
   Genes: MUY_01263

74. Succinate-semialdehyde:NADP+ oxidoreductase (rxn00509), EC 1.2.1.16
   H2O_H2O + NADP+_C21H26N7O17P3 + Succinate semialdehyde ⇌ NADPH_C21H27N7O17P3 + Succinate_C4H4O4 + 2 H+_H  (cytosol)
   Genes: MUY_00453

75. meso-2,6-Diaminoheptanedioate carboxy-lyase (rxn00313), EC 4.1.1.20
   H+_H + meso 2,6 Diaminoheptanedioate → CO2_CO2 + L Lysine  (cytosol)
   Genes: MUY_02551

76. L-Lysine 2,3-aminomutase (rxn00321), EC 5.4.3.2
   L Lysine ⇌ (3S) 3,6 Diaminohexanoate  (cytosol)
   Genes: MUY_02353

77. rxn07430, EC 1.2.4.4
   Thiamin diphosphate + H+_H + 3 Methyl 2 oxobutanoic acid → CO2_CO2 + 2 Methyl 1 hydroxypropyl ThPP  (cytosol)
   Genes: MUY_02649 and MUY_02650

78. rxn07431, EC 1.2.4.4
   Lipoamide_C8H15NOS2 + 2 Methyl 1 hydroxypropyl ThPP ⇌ Thiamin diphosphate + S (2 Methylpropanoyl) dihydrolipoamide  (cytosol)
   Genes: MUY_02649 and MUY_02650

79. rxn07435, EC 1.2.4.4
   Lipoamide_C8H15NOS2 + 2 Methyl 1 hydroxybutyl ThPP ⇌ Thiamin diphosphate + [Dihydrolipoyllysine_residue_(2_methylpropanoyl)transferase] S_(2_methylbutanoyl)dihydrolipoyllysine_C13H25NO2S2  (cytosol)
   Genes: MUY_02649 and MUY_02650

80. (S)-2-methylbutanoyl-CoA:enzyme N6-(dihydrolipoyl)lysine (rxn06335), EC 2.3.1.168
   Dihydrolipoamide_C8H17NOS2 + 2 Methylbutanoyl CoA ⇌ CoA_C21H33N7O16P3S + [Dihydrolipoyllysine_residue_(2_methylpropanoyl)transferase] S_(2_methylbutanoyl)dihydrolipoyllysine_C13H25NO2S2  (cytosol)
   Genes: MUY_02648

81. Succinyl-CoA:glycine C-succinyl-transferase(decarboxylating) (rxn00274), EC 2.3.1.29
   Acetyl CoA + Glycine_C2H5NO2 ⇌ CoA_C21H33N7O16P3S + L 2 Amino 3 oxobutanoic acid  (cytosol)
   Genes: MUY_01937

82. L-Threonine:NAD+ oxidoreductase (rxn01068), EC 1.1.1.103
   NAD+_C21H26N7O14P2 + L Threonine ⇌ NADH_C21H27N7O14P2 + H+_H + L 2 Amino 3 oxobutanoic acid  (cytosol)
   Genes: MUY_01936

83. L-2-amino-3-oxobutanoate decarboxylation (spontaneous) (rxn02666)
   H+_H + L 2 Amino 3 oxobutanoic acid → CO2_CO2 + Aminoacetone_C3H8NO  (cytosol)

84. L-Glutamate:NAD+ oxidoreductase (deaminating) (rxn00182), EC 1.4.1.2
   H2O_H2O + NAD+_C21H26N7O14P2 + L Glutamate ⇌ NADH_C21H27N7O14P2 + NH3_H4N + 2 Oxoglutarate + H+_H  (cytosol)
   Genes: MUY_02504

85. L-Aspartate:2-oxoglutarate aminotransferase (rxn00260), EC 2.6.1.1
   2 Oxoglutarate + L Aspartate ⇌ L Glutamate + Oxaloacetate_C4H2O5  (cytosol)
   Genes: MUY_02439

86. L-Tyrosine:2-oxoglutarate aminotransferase (rxn00527), EC 2.6.1.1
   2 Oxoglutarate + L Tyrosine ⇌ L Glutamate + 3 (4 Hydroxyphenyl)pyruvate  (cytosol)
   Genes: MUY_02467

87. 5-Amino-2-oxopentanoate:2-oxoglutarate aminotransferase (rxn02320), EC 2.6.1.9
   2 Oxoglutarate + L Histidinol phosphate ⇌ L Glutamate + 3 (Imidazol 4 yl) 2 oxopropyl phosphate  (cytosol)
   Genes: MUY_02467

88. L-Valine:2-oxoglutarate aminotransferase (rxn00903), EC 2.6.1.6
   2 Oxoglutarate + L Valine ⇌ L Glutamate + 3 Methyl 2 oxobutanoic acid  (cytosol)
   Genes: MUY_04232

89. L-Valine:NAD+ oxidoreductase(deaminating) (rxn01045), EC 1.4.1.9
   H2O_H2O + NAD+_C21H26N7O14P2 + L Valine ⇌ NADH_C21H27N7O14P2 + NH3_H4N + H+_H + 3 Methyl 2 oxobutanoic acid  (cytosol)
   Genes: MUY_02653

90. L_valine:pyruvate aminotransferase (rxn00036), EC 2.6.1.66
   L Valine + Pyruvate_C3H3O3 ⇌ L Alanine + 3 Methyl 2 oxobutanoic acid  (cytosol)
   Genes: MUY_04383

91. L-Alanine racemase (rxn00283), EC 5.1.1.1
   L Alanine ⇌ D Alanine  (cytosol)
   Genes: MUY_00532

92. D-Ala-D-Ala dipeptidase (rxn07466), EC 3.4.13.22
   H2O_H2O + D Alanyl D alanine ⇌ 2 D Alanine  (cytosol)
   Genes: MUY_01458

93. L-alanyl-gamma-L-glutamate peptidase (rxn08775), EC 3.4.13.18
   H2O_H2O + L alanine L glutamate ⇌ L Glutamate + L Alanine  (cytosol)

94. L-Alanine:2-oxoglutarate aminotransferase (rxn00191), EC 2.6.1.2
   2 Oxoglutarate + L Alanine ⇌ Pyruvate_C3H3O3 + L Glutamate  (cytosol)
   Genes: MUY_01078

95. L-Glutamate:NADP+ oxidoreductase (transaminating) (rxn00085), EC 1.4.1.13
   NADP+_C21H26N7O17P3 + 2 L Glutamate ⇌ NADPH_C21H27N7O17P3 + 2 Oxoglutarate + L Glutamine + H+_H  (cytosol)
   Genes: MUY_02201 and MUY_02202 and MUY_02203

96. L-Phenylalanine:2-oxoglutarate aminotransferase (rxn00493), EC 2.6.1.1
   2 Oxoglutarate + L Phenylalanine ⇌ L Glutamate + Phenylpyruvate_C9H7O3  (cytosol)
   Genes: MUY_02467